Text mining of the figure suggests these Homo sapiens genes: DES

Caption: Synthesis of ceramides. (A) Chemical structure of ceramide. (B) De novo synthesis occurs in the endoplasmic reticulum (ER) by the activation of several enzymes, such as SPT: serine palmitoyl transferase; 3KSR: 3-ketosphinganine reductase; CerS: ceramide synthases; and DES: dihydroceramide desaturase. The salvage pathway is the synthesis of ceramide from sphingosine that occurs in endo/lysosomes by the action of SMPD: sphingomyelin phosphodiesterase; SMS: sphingomyelin synthases; and ceramidase. The sphingomyelin pathway is a catabolic pathway on the cellular membrane and occurs by the hydrolysis of sphingomyelin (SM) in the presence of sphingomyelinases (Smases); Smsases: sphingomyelin synthases. R* = represent the acyl chain that determines the ceramide species, which are highly diverse in chain length, hydroxylation, and saturation, particularly within the skin’s stratum corneum
Paper: Ceramides as Biomarkers and Pharmacological Targets in Heart Failure Pathophysiology. Melania Gaggini, et al. Biomolecules. 2026 Apr;16(4). PMC13112988, F1
Pathway figure: Synthesis of ceramides
